Fructose and Mannose Metabolism in Blattabacterium cuenoti
Subsystem of Ponce-de-Léon2013 - Genome scale metabolic model for Blattabacterium cuenoti (iMP240) (BioModels MODEL1311070000), a genome-scale metabolic model of Blattabacterium cuenoti. It holds 2 reactions and 2 genes.

1. ketohexokinase, EC 2.7.1.3
   D-Fructose_C6H12O6 + ATP_C10H12N5O13P3 => D-Fructose 1-phosphate_C6H11O9P + ADP_C10H12N5O10P2 + H+_H  (cytosol)
   Genes: BLBBGE_008

2. triokinase, EC 2.7.1.28
   ATP_C10H12N5O13P3 + D-Glyceraldehyde_C3H6O3 => ADP_C10H12N5O10P2 + Glyceraldehyde 3-phosphate_C3H5O6P + H+_H  (cytosol)
   Genes: BLBBGE_459